Pathway figure: Action of Quinazolinone compounds in pyroptosis, autophagy and cellular senescence pathways
Paper: Quinazolinone derivatives as potential anti-tumor agents: Structural features and molecular mechanisms in inducing cell death (Review). Jianqin Li, et al. Int J Mol Med. 2025 Dec;56(6). PMC12490898, F4
Possible Homo sapiens genes, matched automatically to the figure's text: NLRP3, ATG7, ATG12, ATG5, GSDMD

Caption: Mechanism of action of Quinazolinone compounds in pyroptosis, autophagy and cellular senescence pathways. i) In the senescence pathway, telomere shortening and limited telomerase function activate the p53/p21/p16 pathway, causing G1 phase arrest and cellular senescence 3-(2-(hydroxymethyl) phenyl)-2-methylquinazolin-4(3H)-ones upregulate the expression of TRF1, POT1 and p53/p21/p16, and inhibit telomerase, inducing cells to enter a senescence phenotype]. ii) In the pyroptosis pathway, NLRP3 assembles with ASC and procaspase-1 to form the inflammasome, activating caspase-1, which mediates the maturation of IL-1β and IL-18, and induces pyroptosis through GSDMD, forming membrane pores. Quinazolinone derivatives can inhibit this process by blocking NLRP3 inflammasome activation and the release of inflammatory factors (Mdivi-1 inhibits NLRP3 inflammasome activation, reduces the activation of NLRP3, ASC, Caspase-1 and the level of GSDMD-NT, and decreases the release of IL-1β and IL-18). iii) In the autophagy pathway, ATG family proteins mediate phagophore nucleation and extension. LC3 is modified by ATG4 and ATG7, transforming into LC3-II, which promotes autophagosome formation and fusion with lysosomes for substrate degradation (DQQ and HF promote LC3-II generation, enhance ATG5-ATG12 complex formation and promote autophagy. MJ-33 initiates autophagy by activating ATG proteins during vesicle nucleation but reduces the LC3/LC3-II ratio and increases p62 levels, inhibiting autophagy). NLRP3, NOD-like receptor thermal protein domain associated protein 3; ASC, apoptosis-associated speck-like protein containing a CARD; GSDMD, gasdermin D; ATG, autophagy related gene; LC3, microtubule-associated-proteinlight-chain-3; NIX, NIP3-like protein X; TIN2, Terf1 interacting nuclear factor 2; RAP1, Ras-proximate-1; TRF1, telomeric repeat binding factor 2; POT1, protection of telomeres 1
